Docosahexaenoic Acids
Sus scrofa, Comparative Toxicogenomics Database, MeSH D004281

Interactions in context:
- [2,2'-azobis(2-amidinopropane) results in increased oxidation of Docosahexaenoic Acids] inhibits the reaction [3,4,3',4'-tetrachlorobiphenyl results in increased expression of CCL2 mRNA] (PMID 21130106)
- [2,2'-azobis(2-amidinopropane) results in increased oxidation of Docosahexaenoic Acids] inhibits the reaction [3,4,3',4'-tetrachlorobiphenyl results in increased expression of CCL2 protein] (PMID 21130106)
- sodium borohydride inhibits the reaction [[2,2'-azobis(2-amidinopropane) results in increased oxidation of Docosahexaenoic Acids] inhibits the reaction [3,4,3',4'-tetrachlorobiphenyl results in increased expression of CCL2 mRNA]] (PMID 21130106)
- [2,2'-azobis(2-amidinopropane) results in increased oxidation of Docosahexaenoic Acids] which results in increased expression of and results in increased activity of NFE2L2 protein (PMID 21130106)
- [2,2'-azobis(2-amidinopropane) results in increased oxidation of Docosahexaenoic Acids] inhibits the reaction [3,4,3',4'-tetrachlorobiphenyl results in increased activity of RELA protein] (PMID 21130106)
